ketocytochalasin + NADPH + O2 + H(+) = iso-precytochalasin + NADP(+) + H2O
Rhea reaction RHEA:47700

Left side:
- ketocytochalasin: CHEBI:87837; formula C28H33NO3, charge 0; SMILES CC1=C[C@@H]2/C=C/C[C@H](C)C(=O)[C@@H](C)/C=C/C(=O)[C@]23C(=O)N[C@@H](Cc2ccccc2)[C@@H]3[C@@H]1C
- NADPH [NADPH(4−)]: CHEBI:57783; formula C21H26N7O17P3, charge -4; SMILES NC(=O)C1=CN([C@@H]2O[C@H](COP(=O)([O-])OP(=O)([O-])OC[C@H]3O[C@@H](n4cnc5c(N)ncnc54)[C@H](OP(=O)([O-])[O-])[C@@H]3O)[C@@H](O)[C@H]2O)C=CC1
- O2 [dioxygen]: CHEBI:15379; formula O2, charge 0; SMILES O=O
- H(+) [hydron]: CHEBI:15378; formula H, charge 1; SMILES [H+]
Right side:
- iso-precytochalasin: CHEBI:87838; formula C28H33NO4, charge 0; SMILES CC1=C[C@@H]2/C=C/C[C@H](C)C(=O)/C(C)=C/CC(=O)O[C@]23C(=O)N[C@@H](Cc2ccccc2)[C@@H]3[C@@H]1C
- NADP(+) [NADP(3−)]: CHEBI:58349; formula C21H25N7O17P3, charge -3; SMILES NC(=O)c1ccc[n+]([C@@H]2O[C@H](COP(=O)([O-])OP(=O)([O-])OC[C@H]3O[C@@H](n4cnc5c(N)ncnc54)[C@H](OP(=O)([O-])[O-])[C@@H]3O)[C@@H](O)[C@H]2O)c1
- H2O [water]: CHEBI:15377; formula H2O, charge 0; SMILES O
Reaction SMILES (left to right): [H][C@]12[C@H](CC3=CC=CC=C3)NC(=O)[C@]13C(=O)/C=C/[C@H](C)C(=O)[C@@H](C)C/C=C/[C@H]3/C=C(/C)[C@H]2C.NC(=O)C1=CN([C@@H]2O[C@H](COP(=O)([O-])OP(=O)([O-])OC[C@H]3O[C@@H](N4C=NC5=C4N=CN=C5N)[C@H](OP(=O)([O-])[O-])[C@@H]3O)[C@@H](O)[C@H]2O)C=CC1.O=O.[H+]>>[H][C@]12[C@H](CC3=CC=CC=C3)NC(=O)[C@]13OC(=O)C/C=C(\C)C(=O)[C@@H](C)C/C=C/[C@H]3/C=C(/C)[C@H]2C.NC(=O)C1=CC=C[N+]([C@@H]2O[C@H](COP(=O)([O-])OP(=O)([O-])OC[C@H]3O[C@@H](N4C=NC5=C4N=CN=C5N)[C@H](OP(=O)([O-])[O-])[C@@H]3O)[C@@H](O)[C@H]2O)=C1.[H]O[H]
Status: approved, chemically balanced.

Enzymes curated in Swiss-Prot (1 proteins, 1 organisms):
- Aspergillus clavatus (strain ATCC 1007 / CBS 513.65 / DSM 816 / NCTC 3887 / NRRL 1 / QM 1276 / 107): ccsB, Ketocytochalasin monooxygenase (A1CLY7; experimental; PMID:24838010)

Literature: PMID:24838010
